Possible Homo sapiens genes, matched automatically to the figure's text: CDC42, EGR1, RAB5B, KLF5

Caption: (A). Tyrosine kinase receptor ligands such as epidermal growth factor (EGF) and stem cell factor (SCF) through their interaction with their receptors (e.g. EGFR and c-Kit) activate small GTPases Rac and Ras in HSCs. Ras GTPase further activates Rac. Activated Ras and Rac, through MAPK pathway activation, induce the transcription of transcription factor Kruppel-like factor 5 (KLF5). EGF and SCF-mediated activation of receptor tyrosine kinase also induce KLF5 transcription through PI3K pathway activation. Activated PI3K also stimulates Rac activation. The Wnt ligand through its receptor Frizzled (Fz8) activates Cdc42. Cdc42 activates Rac and consequently leads to the induction of Klf5 transcription. Klf5 protein is post-translationally regulated through modifications such as phosphorylation, sumoylation, acetylation, and ubiquitination. (B). The transcription factor Klf5 regulates the expression of early endosome protein Rab5a and Rab5b, and as well, the expression of Rac. Rab 5, at the early endocytic compartment, regulates the endocytosis and recycling of active β1 and β2 integrin, which in turn regulate the adhesion and homing of HSC to the bone marrow.
Paper: Rho GTPases control specific cytoskeleton-dependent functions of hematopoietic stem cells. Ramesh C. Nayak, et al. Immunol Rev. ;256(1):10.1111/imr.12119. PMC3830525, Fig. 4
Pathway figure: Rho GTPases control specific cytoskeleton-dependent functions of hematopoietic stem cells
